Dehypoxanthine futalosine (cpd17278) in ModelSEED biochemistry

formula C14H15O7, charge -1; SMILES O=C([O-])c1cccc(C(=O)CC[C@H]2OC(O)[C@H](O)[C@@H]2O)c1; InChIKey XWPBBHHZDYSYMS-ZXRVKKJVSA-M

Synonyms: 3-{3-[(2R,3S,4R)-3,4,5-trihydroxytetrahydrofuran-2-yl]propanoyl}benzoate; DHFL; de-Hypoxanthine futalosine; dehypoxanthinylfutalosine

KEGG C17010; MetaCyc CPD-10484; ChEBI 58864; BiGG dhxfut

Formed in:
- H2O + Futalosine <=> HYXN + Dehypoxanthine futalosine (rxn14263, EC 3.2.2.26)
- H2O + 6-amino-6-deoxyfutalosine <=> Adenine + Dehypoxanthine futalosine (rxn22791, EC 3.2.2.-, 3.2.2.30)
Consumed in:
- Dehypoxanthine futalosine => 2 H+ + Cyclic de-hypoxanthine futalosine (rxn15754, EC 1.21.-.-)
- S-Adenosyl-L-methionine + Dehypoxanthine futalosine => L-Methionine + H+ + 5'-Deoxyadenosine + Cyclic de-hypoxanthine futalosine (rxn39912, EC 1.21.98.1, 1.21.99.2)